Reactions and enzymes of one metabolic pathway
1. (hydroxymethyl)phosphonate + O2 = formate + phosphate
   enzyme: 2-hydroxyethylphosphonate dioxygenase (EC 1.13.11.72); (hydroxymethyl)phosphonate dioxygenase (EC 1.13.11.89)
   note: natural substrates
   ids: MetaCyc RXN-20741; BRENDA BR52781
2. methylphosphonate + 2-oxoglutarate + O2 = hydroxymethylphosphonate + succinate + CO2
   enzyme: methylphosphonate hydroxylase (EC 1.14.11.71)
   note: natural substrates
   ids: MetaCyc RXN-20740; BRENDA BR52983
Gene names in square brackets are Swiss-Prot proteins with that EC number.

Pathway: methylphosphonate degradation III (MetaCyc pathway; reactions matched in BKMS-react)